# Alkyldiaminoethylglycine hydrochloride
KEGG compound C18370
Also called: Alkylpolyaminoethylglycine hydrochloride

Properties
* Formula: C6H14N3O2R. HCl

Comment
* Generic compound
* R = C8H17 - C16H33
* Same as: D04734

Cross-references
* PubChem: 124489044
* ChEBI: 81709
